MNXR117595: Pus6p

Reaction: a uridine31 in tRNA = a pseudouridine31 in tRNA
Mass and charge balanced.
EC numbers: 5.4.99.42 (tRNA pseudouridine(31) synthase)

The same reaction in each source database:
- MetaCyc RXN-12499: a uridine31 in tRNA => a pseudouridine31 in tRNA
- ModelSEED rxn22952 (Pus6p; RXN-12499.c; tRNA pseudouridine31 synthase; tRNA-uridine31 uracil mutase): Uridine31-in-tRNA = tRNA-pseudouridine-31
